# GALP(1-32) (human)
Type: peptide

Targets:
- GAL1 receptor [GALR1] (agonist; pIC50 6.9; human; PMID 15944009)
- GAL2 receptor [GALR2] (agonist; pIC50 7.2; human; PMID 15944009)